Automatic matches of the figure's words to Homo sapiens gene names (unchecked): PCNA, E2F1, EMP1, HDAC3, DTL, CDC6, E2F2, CLSPN, DNAJB6, CDC16, FZR1, CCNA2, EPO, PRIM2

Caption: Shaded genes are genes identified in the network motif and others are those associated with the identified genes based on pathway analysis.
Paper: Reconstruction of Gene Regulatory Modules in Cancer Cell Cycle by Multi-Source Data Integration. Yuji Zhang, et al. PLoS One. 2010;5(4):e10268. PMC2858157, F9
Pathway figure: Reconstruction of Gene Regulatory Modules in Cancer Cell Cycle by Multi-Source Data Integration
